A KEGG ortholog group

Pathways:
  Base excision repair (map03410)

Diseases:
  Tumor predisposition syndrome (H02624)

Functional classification:
  KEGG Orthology (KO) > Brite Hierarchies > Protein families: genetic information processing > Chromosome and associated proteins
  KEGG Orthology (KO) > Brite Hierarchies > Protein families: genetic information processing > DNA repair and recombination proteins
  Chromosome and associated proteins > Eukaryotic type > Heterochromatin formation proteins > MBPs (metylated DNA binding proteins)
  DNA repair and recombination proteins > Eukaryotic type > SSBR (single strand breaks repair) > BER (base exicision repair) > DNA glycosylases

Name of this ortholog: methyl-CpG-binding domain protein 4
KEGG ortholog K10801
Symbol: MBD4
EC: 3.2.2.-

Genes in model organisms:
  Homo sapiens (human): MBD4
  Mus musculus (house mouse): Mbd4
  Arabidopsis thaliana (thale cress): AT3G07930
  Rattus norvegicus (rat): Mbd4
  Danio rerio (zebrafish): mbd4
  Oryza sativa japonica (Japanese rice): 4346365

References:
  Petronzelli F et al. Biphasic kinetics of the human DNA repair protein MED1 (MBD4), a mismatch-specific DNA N-glycosylase. J Biol Chem 275:32422-9 (2000) doi:10.1074/jbc.M004535200
